Human insulin
KEGG drug group DG01802

Class
  Antidiabetic agent
  DG01636  Insulin preparation

Members
  D03230  Insulin human (USP/INN); Insulin human (genetical recombination) (JP18); Insulin human (biosynthesis) (JAN); Insulin human (synthesis) (JAN)  <JP/US>
  D04541  Insulin human, isophane (USP)
  D04542  Insulin human zinc (USP)
  D04543  Insulin human zinc, extended (USP)
  D04547  Insulin, isophane (USP); Isophane insulin human (genetical recombination) injectable aqueous suspension (JP18); Isophane insulin (aqueous suspension) (JAN)  <JP>
  D04550  Insulin zinc, prompt (USP)
  D04551  Insulin zinc (USP)
  D05622  Proinsulin human (USAN)
  D08080  Insulin injection, biphasic isophane (BAN); Biphasic isophane insuline human (genetical recombination) injectable aqueous suspension (JP18)  <JP>
